Automatic matches of the figure's words to Homo sapiens gene names (unchecked): PRKAA2, MRC1, PRKAA1, PRKAB1, PRKAB2, PRKAG3, PRKAG1, HIF1A, PRKAG2

Caption: 2-Deoxy-d-glucose (2-DG) treatment prevents M2-mediated pathogenesis through an AMPK-Hif-1α-dependent pathway. 2-DG treatment decreased glycolysis in macrophages which then activates AMPK pathway. The activated p-AMPK subsequently inhibits Hif-1α and finally decreased M2 polarized macrophages. 2-DG treatment significantly decreases anti-inflammatory M2 macrophage polarization and prevents disease progression in tumor and allergic airway inflammation.
Paper: 2-Deoxy-d-Glucose Treatment Decreases Anti-inflammatory M2 Macrophage Polarization in Mice with Tumor and Allergic Airway Inflammation. Qingjie Zhao, et al. Front Immunol. 2017;8:637. PMC5451502, F8
Pathway figure: 2-Deoxy-d-glucose (2-DG) treatment prevents M2-mediated pathogenesis through an AMPK-Hif-1Alpha-dependent pathway
